PAP (cpd29436) in ModelSEED biochemistry

formula C10H15N5O10P2, charge 0, mass 427.203

Synonyms: adenosine 3',5'-bisphosphate; adenosine-3',5'-bisphosphate; phosphoadenosine phosphate

Formed in:
- 3-phosphoadenylylsulfate + 2 H+ + Quercetin <=> Quercetin 3-sulfate + PAP (rxn38845, EC 2.8.2.25)
Consumed in:
- Sulfite + Ox-Thioredoxin + PAP <=> 3-phosphoadenylylsulfate + 3 H+ + Red-Thioredoxin (rxn27490, EC 1.8.4.8)
- H2O + PAP <=> Phosphate + AMP + 4 H+ (rxn27537, EC 3.1.3.7)